SynGO synapse annotation of Mark2
GO-CAM causal activity model. Organism: Rattus norvegicus.
Rationale: From Results section: "To see if PAR-1 plays a role in spine morphogenesis, we began by depleting endogenous PAR-1 in cultured hippocampal neurons using shRNAs." (...) "As shown in Fig. 1c, expression of MARK2/PAR-1b shRNA1 caused a spine dysgenesis phenotype in which the spines were elongated with smaller spine heads. Similar results were obtained with PAR-1b shRNA2 (data not shown). The mean length of spines was 2.10 +- 0.74 m in PAR-1b knockdown neurons versus 0.96 +- 0.31 m in control neurons. The mean width of spines was 0.48 +- 0.21 m in PAR-1b knockdown neurons versus 0.75 +- 0.29 m in control neurons (p 0.001 for spine length and width compared with control neurons) (Fig. 1, e and f)." "we expressed kinase-dead PAR-1b (PAR-1b(T175A,S179A)) in PAR-1c-depleted neurons. Unlike wild-type PAR-1b, kinasedead PAR-1b was unable to rescue the spine formation defects (Fig. 1, c, g, and h)." (...) "This shows that the kinase activity of PAR-1 is necessary for spine morphogenesis." "When we expressed the kinase-dead PAR-1b(T175A,S179A) mutant in hippocampal neurons, we observed a significant decrease in the density of dendritic spines compared with control neurons expressing an empty vector (Fig. 2). Interestingly, a significant decrease in spine density was also observed in neurons overexpressing wild-type PAR-1b (Fig. 2). This suggests that a critical level of PAR-1 kinase activity is essential for proper spine morphogenesis." (...) "the T562E mutant is an inactivated version of PAR-1b, whereas the T562A mutant is active. Both mutants showed a significant decrease in spine density compared with control neurons (Fig. 2), which further shows that the level of PAR-1 kinase activity is critical for spine morphogenesis and that either too much or too little PAR-1 kinase activity is detrimental." "Both wild-type and kinase-dead PAR-1b, but not an unrelated protein, were able to interact with PSD-95 (Fig. 3a)" "As shown in Fig. 3b, robust serine phosphorylation was observed when wild-type PAR-1b was incubated with the wild-type SH3 and guanylate kinase domains, but not with the S561A mutant. Furthermore, minimal phosphorylation was observed when kinase-dead PAR-1b was used as the kinase source (Fig. 3b) or when PAR-1b was denatured (data not shown). This suggests that PAR-1 can phosphorylate PSD-95 at Ser-561." "As shown in Fig. 4a, both mutants S561A and S561D localized well to synapses, similar to their wild-type counterpart. This shows that Ser-561 does not regulate synaptic targeting of PSD-95." "Expression of wild-type PSD-95 or PSD95(S561D) did not significantly affect the density of dendritic spines. Interestingly, however, the expression of the S561A mutant significantly reduced spine density (Fig. 4, b and c), suggesting that Ser-561 regulates spine morphogenesis." "We expressed kinase-dead PAR-1b(T175A,S179A) along with different PSD-95 constructs in hippocampal neurons. As shown in Fig. 5, only the S561D mutant was able to rescue the defect of kinase-dead PAR-1b, suggesting that PSD-95 Ser-561 phosphorylation is downstream of PAR-1 in spine morphogenesis. Taken together, these results show an important role for PAR-1 in dendritic spine morphogenesis through phosphorylating PSD-95 at Ser-561.". Experimental description: From M&M section: "Hippocampal neuron cultures were prepared from embryonic rats as described previously (3)." Human MARK2 sequences were used for over-expression experiments: "The Myc-tagged human MARK1/PAR-1c construct was purchased from OriGene (Rockville, MD). The Myc- and Venus-tagged human MARK2/PAR-1b constructs were generously provided by Dr. Ian Macara (University of Virginia)."

Annotated activities:
1. activity of Mark2 [RNAi, cell-based assay, confocal microscopy, direct assay, immunodetection assay, over expression analysis: PMID 22807451]
   part of: regulation of postsynapse organization (occurs in glutamatergic synapse (part of hippocampal formation)) [PMID 22807451]

Gene products: Mark2